ITGAV-ITGB3-ADAM23 complex

Organism: Homo sapiens

Subunits
Disintegrin and metalloproteinase domain-containing protein 23 (ADAM23, UniProt O75077). May play a role in cell-cell and cell-matrix interactions. This is a non-catalytic metalloprotease-like protein.
Integrin alpha-V (ITGAV, UniProt P06756). The alpha-V (ITGAV) integrins are receptors for vitronectin, cytotactin, fibronectin, fibrinogen, laminin, matrix metalloproteinase-2, osteopontin, osteomodulin, prothrombin, thrombospondin and vWF. They recognize the sequence R-G-D in a wide array of ligands. In case of HIV-1 infection, the interaction with extracellular viral Tat protein seems to enhance angiogenesis in Kaposi's sarcoma lesions.
Integrin beta-3 (ITGB3, UniProt P05106)